3,4-dihydroxybenzoate + S-adenosyl-L-methionine = vanillate + S-adenosyl-L-homocysteine + H(+)
Rhea reaction RHEA:73719

Left side:
- 3,4-dihydroxybenzoate: CHEBI:36241; formula C7H5O4, charge -1; SMILES O=C([O-])c1ccc(O)c(O)c1
- S-adenosyl-L-methionine [S-adenosyl-L-methionine zwitterion]: CHEBI:59789; formula C15H23N6O5S, charge 1; SMILES C[S+](CC[C@H]([NH3+])C(=O)[O-])C[C@H]1O[C@@H](n2cnc3c(N)ncnc32)[C@H](O)[C@@H]1O
Right side:
- vanillate: CHEBI:16632; formula C8H7O4, charge -1; SMILES COc1cc(C(=O)[O-])ccc1O
- S-adenosyl-L-homocysteine [S-adenosyl-L-homocysteine zwitterion]: CHEBI:57856; formula C14H20N6O5S, charge 0; SMILES Nc1ncnc2c1ncn2[C@@H]1O[C@H](CSCC[C@H]([NH3+])C(=O)[O-])[C@@H](O)[C@H]1O
- H(+) [hydron]: CHEBI:15378; formula H, charge 1; SMILES [H+]
Reaction SMILES (left to right): O=C([O-])C1=CC(O)=C(O)C=C1.C[S+](CC[C@H]([NH3+])C(=O)[O-])C[C@H]1O[C@@H](N2C=NC3=C2N=CN=C3N)[C@H](O)[C@@H]1O>>COC1=CC(C(=O)[O-])=CC=C1O.NC1=NC=NC2=C1N=CN2[C@@H]1O[C@H](CSCC[C@H]([NH3+])C(=O)[O-])[C@@H](O)[C@H]1O.[H+]
Status: approved, chemically balanced.
Gene Ontology function: GO:0016206 catechol O-methyltransferase activity
Specific form of: a catechol + S-adenosyl-L-methionine = a guaiacol + S-adenosyl-L-homocysteine + H(+) (RHEA:17877)

Literature: PMID:7703232
